Serine racemase (gene SRR, UniProt Q9GZT4, HMDBP08975, locus 17p13); also called D-serine ammonia-lyase, D-serine dehydratase, L-serine ammonia-lyase, L-serine dehydratase

Organism: Homo sapiens
Type: enzyme
EC: 5.1.1.18, 4.3.1.18, 4.3.1.17
General function: Involved in catalytic activity
Specific function: Catalyzes the synthesis of D-serine from L-serine. D-serine is a key coagonist with glutamate at NMDA receptors. Has dehydratase activity towards both L-serine and D-serine.
Domains: PALP (PF00291)

Reactions
Serine = D-Serine (experimental data; R00589)

Pathways
3-Phosphoglycerate dehydrogenase deficiency (SMP00721); Dihydropyrimidine Dehydrogenase Deficiency (DHPD) (SMP00179); Dimethylglycine Dehydrogenase Deficiency (SMP00242); Dimethylglycine Dehydrogenase Deficiency (SMP00484); Glycine, serine and threonine metabolism (map00260); Glycine, serine and threonine metabolism (map00260); Hyperglycinemia, non-ketotic (SMP00485); Non Ketotic Hyperglycinemia (SMP00223); Sarcosinemia (SMP00244)

Associated metabolites
Pyridoxal 5'-phosphate; D-Serine; L-Serine (PMID 17499824, 17663143); Pyruvic acid; Ammonia

Gene Ontology
Biological process: L-serine metabolic process; D-serine biosynthetic process; pyruvate biosynthetic process; response to lipopolysaccharide; response to morphine; aging; brain development; protein homotetramerization; response to drug
Cellular component: cytoplasm; plasma membrane; apical part of cell; neuronal cell body
Function: cofactor binding; catalytic activity; binding; pyridoxal phosphate binding
Molecular function: glycine binding; L-serine ammonia-lyase activity; magnesium ion binding; ATP binding; calcium ion binding; pyridoxal phosphate binding; D-serine ammonia-lyase activity; serine racemase activity; threonine racemase activity; protein homodimerization activity
Process: metabolic process; cellular metabolic process; cellular amino acid and derivative metabolic process; cellular amino acid metabolic process

References
PMID 14702039, PMID 15489334, PMID 11054547, PMID 15193426, PMID 18564178